MNXR133319: haloalkane dehalogenase

Reaction: 3-Bromo-1-propanol + H(+) + bromide = 1,3-Dibromopropane + H2O
Mass and charge balanced.
EC numbers: 3.8.1.5 (haloalkane dehalogenase)

The same reaction in each source database:
- SABIO-RK 7248: H2O + 1,3-Dibromopropane = Br- + 3-Bromopropanol
